L-methionine biosynthesis IV (archaea) (MetaCyc pathway)

5 reactions in ModelSEED biochemistry, ordered through shared intermediates.

1. ATP + L-Aspartate <=> ADP + 4-Phospho-L-aspartate
  ATP:L-aspartate 4-phosphotransferase, rxn00337; EC 2.7.2.4; dG'0 4.6 +/- 0.0 kcal/mol (openTECR)
2. NADP + Phosphate + L-Aspartate4-semialdehyde <=> NADPH + H+ + 4-Phospho-L-aspartate
  L-Aspartate-4-semialdehyde:NADP+ oxidoreductase (phosphorylating), rxn01643; EC 1.2.1.11; dG'0 -2.1 +/- 1.0 kcal/mol (openTECR)
3. 3 H+ + H2S + L-Aspartate4-semialdehyde + 2 Reduced-ferredoxins <=> H2O + Homocysteine + 2 Oxidized-ferredoxins
  unnamed reaction, rxn41427; EC 2.8.1.m
4. Homocysteine + 5-Methyltetrahydrofolate => L-Methionine + Tetrahydrofolate
  5-Methyltetrahydrofolate:L-homocysteine S-methyltransferase, rxn00693; EC 2.1.1.13
5. Homocysteine + 5-METHYL-THF-GLU-N <=> L-Methionine + THF-GLU-N
  unnamed reaction, rxn45139; EC 2.1.1.13

Classes: L-methionine De Novo Biosynthesis; L-methionine Biosynthesis; Proteinogenic Amino Acid Biosynthesis; Amino Acid Biosynthesis